Organism: Pseudomonas aeruginosa PAO1
Source: Abasy Atlas
Method: natural decomposition of the regulatory network into locally independent modules

Genes:
- PA4596
- mexC: resistance-nodulation-cell division (RND) multidrug efflux membrane fusion protein MexC
- mexD: resistance-nodulation-cell division (RND) multidrug efflux transporter MexD
- oprJ: Multidrug efflux outer membrane protein OprJ

Regulatory module: Module M25: cell division
Enriched processes: cell division (GO:0051301, q = 8.6e-03)
